Chorismate biosynthesis in Staphylococcus epidermidis (strain ATCC 12228 / FDA PCI 1200)

Class: Metabolic intermediate biosynthesis

Sub-pathway: chorismate from D-erythrose 4-phosphate and phosphoenolpyruvate
Step 2 of 7: 3-dehydroquinate synthase, gene aroB (SE_1154), UniProt Q8CP68, EC 4.2.3.4
  7-phospho-2-dehydro-3-deoxy-D-arabino-heptonate = 3-dehydroquinate + phosphate [RHEA:21968]
  Cofactors: NAD(+), Co(2+), Zn(2+)
  Location: Cytoplasm
  Evidence for the pathway: by sequence model
Step 3 of 7: 3-dehydroquinate dehydratase, gene aroD (SE_0592), UniProt Q8CPX1, EC 4.2.1.10
  3-dehydroquinate = 3-dehydroshikimate + H2O [RHEA:21096]
  Evidence for the pathway: by sequence model
Step 4 of 7: Shikimate dehydrogenase (NADP(+)), gene aroE (SE_1282), UniProt Q8CP09, EC 1.1.1.25
  shikimate + NADP(+) = 3-dehydroshikimate + NADPH + H(+) [RHEA:17737]
  Function: Involved in the biosynthesis of the chorismate, which leads to the biosynthesis of aromatic amino acids. Catalyzes the reversible NADPH linked reduction of 3-dehydroshikimate (DHSA) to yield shikimate (SA).
  Evidence for the pathway: by sequence model
Step 5 of 7: Shikimate kinase, gene aroK (SE_1224), UniProt Q8CSF2, EC 2.7.1.71
  shikimate + ATP = 3-phosphoshikimate + ADP + H(+) [RHEA:13121]
  Cofactors: Mg(2+)
  Location: Cytoplasm
  Function: Catalyzes the specific phosphorylation of the 3-hydroxyl group of shikimic acid using ATP as a cosubstrate.
  Evidence for the pathway: by sequence model
Step 6 of 7: 3-phosphoshikimate 1-carboxyvinyltransferase, gene aroA (SE_1153), UniProt Q8CSI1, EC 2.5.1.19
  3-phosphoshikimate + phosphoenolpyruvate => 5-O-(1-carboxyvinyl)-3-phosphoshikimate + phosphate [RHEA:21256]
  Location: Cytoplasm
  Function: Catalyzes the transfer of the enolpyruvyl moiety of phosphoenolpyruvate (PEP) to the 5-hydroxyl of shikimate-3-phosphate (S3P) to produce enolpyruvyl shikimate-3-phosphate and inorganic phosphate.
  Evidence for the pathway: by sequence model
Step 7 of 7: Chorismate synthase, gene aroC (SE_1155), UniProt Q8CP67, EC 4.2.3.5
  5-O-(1-carboxyvinyl)-3-phosphoshikimate = chorismate + phosphate [RHEA:21020]
  Cofactors: FMNH2
  Function: Catalyzes the anti-1,4-elimination of the C-3 phosphate and the C-6 proR hydrogen from 5-enolpyruvylshikimate-3-phosphate (EPSP) to yield chorismate, which is the branch point compound that serves as the starting substrate for the three terminal pathways of aromatic amino acid biosynthesis. This reaction introduces a second double bond into the aromatic ring system.
  Evidence for the pathway: by sequence model
